# NEK10
Organism: Homo sapiens
Modification: phosphorylation
Protein name: Serine/threonine-protein kinase Nek10

Substrates and sites (the sources may list a subunit or partner of the modifying enzyme):
TP53: Tyr327 [REACH, SIGNOR, Sparser; PMID 32561851, 33673578]